H2AC10P (Homo sapiens): relations recorded in Comparative Toxicogenomics Database

H2AC10P is affected by aristolochic acid A [PMID 33212167]; bisphenol A [PMID 29275510]; ivermectin [PMID 32959892].